Purine metabolism (KEGG pathway; reactions matched in BKMS-react) (part 1 of 3)

1. ATP + 5-amino-1-(5-phospho-D-ribosyl)imidazole-4-carboxylate + L-aspartate = ADP + phosphate + (S)-2-[5-amino-1-(5-phospho-D-ribosyl)imidazole-4-carboxamido]succinate
   enzyme: phosphoribosylaminoimidazolesuccinocarboxamide synthase (EC 6.3.2.6) [Homo sapiens PAICS; Mus musculus Paics; Saccharomyces cerevisiae S288C ADE1; Escherichia coli K-12 purC; Arabidopsis thaliana PUR7; Bacillus subtilis subsp. subtilis str. 168 purC]
   note: natural substrates
   ids: KEGG R04591; MetaCyc SAICARSYN-RXN; BRENDA BR122
2. GTP + IMP + L-aspartate = GDP + phosphate + N6-(1,2-dicarboxyethyl)-AMP
   enzyme: adenylosuccinate synthase (EC 6.3.4.4) [Homo sapiens ADSS1, ADSS2; Mus musculus Adss1, Adss2; Saccharomyces cerevisiae S288C ADE12; Escherichia coli K-12 purA; Arabidopsis thaliana PURA; Bacillus subtilis subsp. subtilis str. 168 purA]
   note: natural substrates
   ids: KEGG R01135; MetaCyc ADENYLOSUCCINATE-SYNTHASE-RXN; SABIO-RK 228; BRENDA BR141
3. ATP + 5-phospho-D-ribosylamine + glycine = ADP + phosphate + N1-(5-phospho-D-ribosyl)glycinamide
   enzyme: phosphoribosylamine-glycine ligase (EC 6.3.4.13) [Homo sapiens GART; Mus musculus Gart; Saccharomyces cerevisiae S288C ADE57; Escherichia coli K-12 purD; Arabidopsis thaliana PUR2; Bacillus subtilis subsp. subtilis str. 168 purD]
   note: natural substrates
   ids: KEGG R04144; MetaCyc GLYRIBONUCSYN-RXN; BRENDA BR134
4. 5-formimidoyltetrahydrofolate + glycine = tetrahydrofolate + N-formimidoylglycine
   enzyme: glycine formimidoyltransferase (EC 2.1.2.4)
   note: natural substrates
   ids: KEGG R02729; MetaCyc GLYCINE-FORMIMINOTRANSFERASE-RXN; BRENDA BR43943
5. ATP + ribose 5-phosphate + NH3 = ADP + phosphate + 5-phosphoribosylamine
   enzyme: ribose-5-phosphate-ammonia ligase (EC 6.3.4.7)
   note: natural substrates
   ids: KEGG R01053; MetaCyc RIBOSE-5-PHOSPHATE--AMMONIA-LIGASE-RXN; BRENDA BR144
6. guanosine 3',5'-cyclic phosphate + H2O = GMP
   enzyme: 2',3'-cyclic-nucleotide 2'-phosphodiesterase (EC 3.1.4.16) [Escherichia coli K-12 cpdB; Bacillus subtilis subsp. subtilis str. 168 yfkN, ymdB]; 3',5'-cyclic-nucleotide phosphodiesterase (EC 3.1.4.17) [Homo sapiens PDE10A, PDE1A, PDE1B, PDE1C, PDE2A, PDE3A, PDE3B, PRUNE1; Mus musculus Pde10a, Pde1a, Pde1b, Pde1c, Pde2a, Pde3a, Pde3b, Prune1; Saccharomyces cerevisiae S288C PDE1]; 3',5'-cyclic-GMP phosphodiesterase (EC 3.1.4.35) [Homo sapiens PDE11A, PDE5A, PDE6A, PDE6B, PDE6C, PDE9A; Mus musculus Pde11a, Pde5a, Pde6a, Pde6b, Pde6c, Pde9a]; 3',5'-cyclic-AMP phosphodiesterase (EC 3.1.4.53) [Homo sapiens PDE11A, PDE4A, PDE4B, PDE4C, PDE4D, PDE7A, PDE7B, PDE8A, PDE8B; Mus musculus Pde11a, Pde4a, Pde4c, Pde4d, Pde7a, Pde7b, Pde8a, Pde8b; Saccharomyces cerevisiae S288C PDE2; Escherichia coli K-12 cpdA]
   note: natural substrates
   ids: KEGG R01234; MetaCyc 35-CYCLIC-GMP-PHOSPHODIESTERASE-RXN; SABIO-RK 293; BRENDA BR15958
7. (S)(+)-Allantoin = (R)(-)-allantoin
   enzyme: allantoin racemase (EC 5.1.99.3)
   note: natural substrates
   ids: KEGG R03925; MetaCyc ALLANTOIN-RACEMASE-RXN; BRENDA BR206
8. 4-aminoimidazole + H2O = imidazol-4-one + NH3
   enzyme: aminoimidazolase (EC 3.5.4.8)
   note: natural substrates
   ids: KEGG R04731; MetaCyc R13-RXN; BRENDA BR22745
9. ADP-D-ribose + H2O = AMP + D-ribose 5-phosphate
   enzyme:  (EC 3.6.1); ADP-ribose diphosphatase (EC 3.6.1.13) [Homo sapiens NUDT14, NUDT5, NUDT9; Mus musculus Nudt14, Nudt5, Nudt9; Saccharomyces cerevisiae S288C YSA1; Escherichia coli K-12 nudF; Arabidopsis thaliana At4g24730, NUDT10, NUDT14, NUDT23, NUDT2, NUDT4, NUDT6, NUDT7; Bacillus subtilis subsp. subtilis str. 168 nudF]; ADP-sugar diphosphatase (EC 3.6.1.21) [Arabidopsis thaliana NUDT14]; Mn2+-dependent ADP-ribose/CDP-alcohol diphosphatase (EC 3.6.1.53) [Homo sapiens ADPRM; Mus musculus Adprm; Arabidopsis thaliana At4g24730]
   note: natural substrates
   ids: KEGG R01054; MetaCyc RXN0-1441; BRENDA BR22753
10. adenosine 5'-tetraphosphate + H2O = ATP + phosphate
   enzyme: adenosine-tetraphosphatase (EC 3.6.1.14) [Homo sapiens PRUNE1; Mus musculus Prune1]; bis(5'-nucleosyl)-tetraphosphatase (asymmetrical) (EC 3.6.1.17) [Homo sapiens NUDT2; Mus musculus Nudt2; Arabidopsis thaliana NUDT25; Bacillus subtilis subsp. subtilis str. 168 prpE]
   note: natural substrates
   ids: KEGG R00128; MetaCyc ADENOSINE-TETRAPHOSPHATASE-RXN; BRENDA BR22754
11. P1,P4-bis(5'-guanosyl) tetraphosphate + H2O = GTP + GMP
   enzyme: bis(5'-nucleosyl)-tetraphosphatase (asymmetrical) (EC 3.6.1.17) [Homo sapiens NUDT2; Mus musculus Nudt2; Arabidopsis thaliana NUDT25; Bacillus subtilis subsp. subtilis str. 168 prpE]; bis(5'-adenosyl)-triphosphatase (EC 3.6.1.29) [Homo sapiens ENPP4, FHIT; Mus musculus Enpp4, Fhit; Saccharomyces cerevisiae S288C HNT2; Arabidopsis thaliana FHIT]
   note: natural substrates
   ids: KEGG R01232; MetaCyc 3.6.1.17-RXN; SABIO-RK 300; BRENDA BR22757
12. P1,P3-bis(5'-adenosyl) triphosphate + H2O = ADP + AMP
   enzyme: bis(5'-nucleosyl)-tetraphosphatase (asymmetrical) (EC 3.6.1.17) [Homo sapiens NUDT2; Mus musculus Nudt2; Arabidopsis thaliana NUDT25; Bacillus subtilis subsp. subtilis str. 168 prpE]; bis(5'-adenosyl)-triphosphatase (EC 3.6.1.29) [Homo sapiens ENPP4, FHIT; Mus musculus Enpp4, Fhit; Saccharomyces cerevisiae S288C HNT2; Arabidopsis thaliana FHIT]; bis(5'-nucleosyl)-tetraphosphatase (symmetrical) (EC 3.6.1.41) [Escherichia coli K-12 apaH; Bacillus subtilis subsp. subtilis str. 168 yqeK]; adenosine-5'-diphospho-5'-[DNA] diphosphatase (EC 3.6.1.71) [Homo sapiens APTX; Mus musculus Aptx; Saccharomyces cerevisiae S288C HNT3]; nucleotide diphosphatase (EC 3.6.1.9) [Homo sapiens ASMTL, ENPP1, ENPP3, NUDT15; Mus musculus Enpp1, Enpp3, Nudt15; Saccharomyces cerevisiae S288C NPP1, NPP2, YOR111W; Escherichia coli K-12 yhdE, nudI; Bacillus subtilis subsp. subtilis str. 168 maf]; glycine-tRNA ligase (EC 6.1.1.14) [Homo sapiens GARS1; Mus musculus Gars1; Saccharomyces cerevisiae S288C GRS2, GRS1; Escherichia coli K-12 glyQ, glyS; Arabidopsis thaliana At1g29870, At1g29880, EDD1; Bacillus subtilis subsp. subtilis str. 168 glyQ, glyS]; phosphodiesterase I (EC 3.1.4.1) [Homo sapiens ENPP1, ENPP3, FAN1; Mus musculus Enpp1, Enpp3, Fan1; Saccharomyces cerevisiae S288C NPP1, NPP2; Arabidopsis thaliana FAN1]
   note: natural substrates
   ids: KEGG R00187; MetaCyc BIS5-ADENOSYL-TRIPHOSPHATASE-RXN; SABIO-RK 735; BRENDA BR29527,BS165343,BS453422
13. guanosine 5'-triphosphate 3'-diphosphate + H2O = guanosine 3',5'-bis(diphosphate) + phosphate
   enzyme: exopolyphosphatase (EC 3.6.1.11) [Saccharomyces cerevisiae S288C PPN1, PPX1; Escherichia coli K-12 ppx, surE]; guanosine-5'-triphosphate,3'-diphosphate phosphatase (EC 3.6.1.40) [Escherichia coli K-12 gppA]
   note: natural substrates
   ids: KEGG R03409; MetaCyc PPPGPPHYDRO-RXN; BRENDA BR29528
14. N6-(1,2-dicarboxyethyl)AMP = fumarate + AMP
   enzyme: adenylosuccinate lyase (EC 4.3.2.2) [Homo sapiens ADSL; Mus musculus Adsl; Saccharomyces cerevisiae S288C ADE13; Escherichia coli K-12 purB; Bacillus subtilis subsp. subtilis str. 168 purB]
   note: natural substrates
   ids: KEGG R01083; MetaCyc AMPSYN-RXN; SABIO-RK 306; BRENDA BR3432
15. carbamoyl phosphate + oxamate = phosphate + N-carbamoyl-2-oxoglycine
   enzyme: oxamate carbamoyltransferase (EC 2.1.3.5) [Escherichia coli K-12 allF, allG, allH]
   note: natural substrates
   ids: KEGG R02937; MetaCyc OXAMATE-CARBAMOYLTRANSFERASE-RXN; BRENDA BR43951
16. 5-phospho-beta-D-ribosylamine + diphosphate + L-glutamate = L-glutamine + 5-phospho-alpha-D-ribose 1-diphosphate + H2O
   enzyme: amidophosphoribosyltransferase (EC 2.4.2.14) [Homo sapiens PPAT; Mus musculus Ppat; Saccharomyces cerevisiae S288C ADE4; Escherichia coli K-12 purF; Arabidopsis thaliana ASE1, ASE2, ASE3; Bacillus subtilis subsp. subtilis str. 168 purF]
   note: natural substrates
   ids: KEGG R01072; MetaCyc PRPPAMIDOTRANS-RXN; SABIO-RK 114; BRENDA BR44270
17. urate D-ribonucleoside + phosphate = urate + alpha-D-ribose 1-phosphate
   enzyme: urate-ribonucleoside phosphorylase (EC 2.4.2.16)
   note: natural substrates, nucleotide
   ids: KEGG R02646; MetaCyc URATE-RIBONUCLEOTIDE-PHOSPHORYLASE-RXN; BRENDA BR47658,BS356200
18. ATP + NH3 + hydrogencarbonate = ADP + carbamoyl phosphate + H2O
   enzyme: carbamate kinase (EC 2.7.2.2) [Escherichia coli K-12 allK]
   note: two-step reaction (see R01395+R12185); natural substrates
   ids: KEGG R00150; MetaCyc CARBAMATE-KINASE-RXN; BRENDA BR47825
19. ATP + dGMP (or dTMP) = ADP + dGDP (or dTDP)
   enzyme: T2-induced deoxynucleotide kinase (EC 2.7.4.12); (deoxy)nucleoside-phosphate kinase (EC 2.7.4.13); (d)CMP kinase (EC 2.7.4.25) [Escherichia coli K-12 cmk; Bacillus subtilis subsp. subtilis str. 168 cmk]; guanylate kinase (EC 2.7.4.8) [Homo sapiens GUK1; Mus musculus Guk1; Saccharomyces cerevisiae S288C GUK1; Escherichia coli K-12 gmk; Arabidopsis thaliana GK-1, GK-2, GK3; Bacillus subtilis subsp. subtilis str. 168 gmk]; dTMP kinase (EC 2.7.4.9) [Homo sapiens DTYMK; Mus musculus Dtymk; Saccharomyces cerevisiae S288C CDC8; Escherichia coli K-12 tmk; Arabidopsis thaliana ZEU1; Bacillus subtilis subsp. subtilis str. 168 tmk]; yeast UMP kinase (EC 2.7.4.B1)
   note: dTMP and dTDP can be used in place of dGMP and dGDP, respectively.  dTMP and dAMP can act as acceptors; dATP can act as donor.; natural substrates
   ids: KEGG R02090; MetaCyc GMKALT-RXN; SABIO-RK 303; BRENDA BR47842
20. ATP + 5-amino-1-(5-phospho-D-ribosyl)imidazole + HCO3- + H+ = ADP + phosphate + 5-carboxyamino-1-(5-phospho-D-ribosyl)imidazole
   enzyme: 5-(carboxyamino)imidazole ribonucleotide synthase (EC 6.3.4.18) [Escherichia coli K-12 purK; Bacillus subtilis subsp. subtilis str. 168 purK]
   note: natural substrates
   ids: KEGG R07404; MetaCyc RXN0-742; SABIO-RK 8893; BRENDA BR48708
21. adenosine 3',5'-cyclic phosphate + H2O = AMP
   enzyme: inorganic diphosphatase (EC 3.6.1.1) [Homo sapiens PPA2, PPA1, LHPP; Mus musculus Ppa2, Ppa1, Lhpp; Saccharomyces cerevisiae S288C PPA2, IPP1; Escherichia coli K-12 ppa; Arabidopsis thaliana PPA1, PPA2, PPA3, PPA4, PPA5, PPA6, PS2, At1g17710, TTM1, TTM2; Bacillus subtilis subsp. subtilis str. 168 ppaC, ppaX]; nucleotide diphosphatase (EC 3.6.1.9) [Homo sapiens ASMTL, ENPP1, ENPP3, NUDT15; Mus musculus Enpp1, Enpp3, Nudt15; Saccharomyces cerevisiae S288C NPP1, NPP2, YOR111W; Escherichia coli K-12 yhdE, nudI; Bacillus subtilis subsp. subtilis str. 168 maf]; 2',3'-cyclic-nucleotide 2'-phosphodiesterase (EC 3.1.4.16) [Escherichia coli K-12 cpdB; Bacillus subtilis subsp. subtilis str. 168 yfkN, ymdB]; 3',5'-cyclic-nucleotide phosphodiesterase (EC 3.1.4.17) [Homo sapiens PDE10A, PDE1A, PDE1B, PDE1C, PDE2A, PDE3A, PDE3B, PRUNE1; Mus musculus Pde10a, Pde1a, Pde1b, Pde1c, Pde2a, Pde3a, Pde3b, Prune1; Saccharomyces cerevisiae S288C PDE1]; 3',5'-cyclic-GMP phosphodiesterase (EC 3.1.4.35) [Homo sapiens PDE11A, PDE5A, PDE6A, PDE6B, PDE6C, PDE9A; Mus musculus Pde11a, Pde5a, Pde6a, Pde6b, Pde6c, Pde9a]; glycerol-1,2-cyclic-phosphate 2-phosphodiesterase (EC 3.1.4.42); 3',5'-cyclic-AMP phosphodiesterase (EC 3.1.4.53) [Homo sapiens PDE11A, PDE4A, PDE4B, PDE4C, PDE4D, PDE7A, PDE7B, PDE8A, PDE8B; Mus musculus Pde11a, Pde4a, Pde4c, Pde4d, Pde7a, Pde7b, Pde8a, Pde8b; Saccharomyces cerevisiae S288C PDE2; Escherichia coli K-12 cpdA]
   note: natural substrates
   ids: KEGG R00191; MetaCyc RXN0-5038; SABIO-RK 292; BRENDA BR48778
22. (S)-2-ureidoglycine + H2O = (S)-ureidoglycolate + NH3
   enzyme: (S)-ureidoglycine aminohydrolase (EC 3.5.3.26) [Escherichia coli K-12 allE; Arabidopsis thaliana UGLYAH]
   note: natural substrates
   ids: KEGG R05554; MetaCyc URUR-RXN; BRENDA BR50460
23. ATP + formate + 5-amino-1-(5-phospho-D-ribosyl)imidazole-4-carboxamide = ADP + phosphate + 5-formamido-1-(5-phospho-D-ribosyl)imidazole-4-carboxamide
   enzyme: formate-phosphoribosylaminoimidazolecarboxamide ligase (EC 6.3.4.23)
   note: purP; natural substrates
   ids: KEGG R06975; MetaCyc RXN-10066; BRENDA BR50732
24. ATP + formate + N1-(5-phospho-beta-D-ribosyl)glycinamide = ADP + phosphate + N2-formyl-N1-(5-phospho-beta-D-ribosyl)glycinamide
   enzyme: phosphoribosylglycinamide formyltransferase 2 (EC 6.3.1.21) [Escherichia coli K-12 purT; Bacillus subtilis subsp. subtilis str. 168 purT]; no enzyme assigned
   note: natural substrates
   ids: KEGG R06974; MetaCyc GARTRANSFORMYL2-RXN; SABIO-RK 7480; BRENDA BR53149
25. inosine 5'-triphosphate + H2O = inosine 5'-diphosphate + phosphate
   enzyme: nucleoside-triphosphate phosphatase (EC 3.6.1.15) [Homo sapiens SMPDL3A, DDX20, ENTPD4, ENTPD7, NTPCR; Mus musculus Smpdl3a, Ddx20, Entpd4, Entpd7, Ntpcr; Bacillus subtilis subsp. subtilis str. 168 ygaC]; thiamine-triphosphatase (EC 3.6.1.28) [Homo sapiens THTPA; Mus musculus Thtpa]; adenosinetriphosphatase (EC 3.6.1.3); apyrase (EC 3.6.1.5) [Homo sapiens ENTPD1, ENTPD2, ENTPD3, ENTPD8; Mus musculus Entpd1, Entpd2, Entpd3, Entpd8; Saccharomyces cerevisiae S288C YND1; Arabidopsis thaliana APY1, APY2, APY3, APY4, APY5, APY6, APY7]; nucleoside diphosphate phosphatase (EC 3.6.1.6) [Homo sapiens CANT1, ENTPD4, ENTPD5, ENTPD6; Mus musculus Cant1, Entpd4, Entpd5, Entpd6; Bacillus subtilis subsp. subtilis str. 168 ygaC]; 5'-(N7-methylguanosine 5'-triphospho)-[mRNA] hydrolase (EC 3.6.1.62) [Homo sapiens DCP1A, DCP1B, DCP2, NUDT16, NUDT17, NUDT3; Mus musculus Dcp1a, Dcp1b, Dcp2, Nudt16, Nudt17, Nudt3; Saccharomyces cerevisiae S288C DCP2; Arabidopsis thaliana DCP2]; inosine diphosphate phosphatase (EC 3.6.1.64) [Homo sapiens NUDT16; Mus musculus Nudt16]; XTP/dITP diphosphatase (EC 3.6.1.66) [Homo sapiens ITPA; Mus musculus Itpa; Saccharomyces cerevisiae S288C HAM1; Escherichia coli K-12 rdgB; Arabidopsis thaliana At4g13720; Bacillus subtilis subsp. subtilis str. 168 ysnA]; inosine/xanthosine triphosphatase (EC 3.6.1.73) [Escherichia coli K-12 yjjX]; nucleotide diphosphatase (EC 3.6.1.9) [Homo sapiens ASMTL, ENPP1, ENPP3, NUDT15; Mus musculus Enpp1, Enpp3, Nudt15; Saccharomyces cerevisiae S288C NPP1, NPP2, YOR111W; Escherichia coli K-12 yhdE, nudI; Bacillus subtilis subsp. subtilis str. 168 maf]; RNA helicase (EC 3.6.4.13) [Homo sapiens AQR, DDX19A, DDX19B, DDX10, DDX17, DDX18, DDX1, DDX20, DDX21, DDX23, DDX24, DDX25; Mus musculus Aqr, Ddx19a, Ddx10, Ddx17, Ddx18, Ddx1, Ddx20, Ddx21, Ddx24, Ddx25, Ddx27, Ddx28; Saccharomyces cerevisiae S288C SLH1, BRR2, DBP10, DBP1, DBP2, DBP3, HCA4, DBP5, DBP6, DBP7, DBP8, DBP9; Escherichia coli K-12 dbpA, deaD, hrpA, hrpB, rhlB, rhlE, srmB; Arabidopsis thaliana At2g47680, At3g62310, At1g27900, At3g26560, MEE29, At4g16680, At4g18465, At4g01020, At5g10370, FAS4, At2g35920, At1g48650; Bacillus subtilis subsp. subtilis str. 168 cshA, cshB, dbpA, yfmL]; protein-synthesizing GTPase (EC 3.6.5.3) [Homo sapiens TUFM, GTPBP1, EIF2S3B, EIF2S3, EIF5B; Mus musculus Tufm, Gtpbp1, Eif2s3x, Eif2s3y, Eif5b; Saccharomyces cerevisiae S288C TUF1, GCD11, FUN12; Escherichia coli K-12 tufA, tufB; Bacillus subtilis subsp. subtilis str. 168 tuf]; tubulin GTPase (EC 3.6.5.6); P-type H+-exporting transporter (EC 7.1.2.1) [Saccharomyces cerevisiae S288C PMA1, PMA2; Arabidopsis thaliana AHA10, AHA11, AHA1, AHA2, AHA3, AHA4, AHA5, AHA6, AHA7, AHA8, AHA9]; H+-transporting two-sector ATPase (EC 7.1.2.2) [Homo sapiens ATP5F1B, ATP6V1A; Mus musculus Atp5f1b, Atp6v1a; Saccharomyces cerevisiae S288C ATP2, VMA1; Escherichia coli K-12 atpA, atpD, fliI; Arabidopsis thaliana atpA, At5g08670, At5g08690, At5g08680, atpB, VHA-A, YMF19; Bacillus subtilis subsp. subtilis str. 168 atpA, atpD, fliI]; acid phosphatase (EC 3.1.3.2) [Homo sapiens ACP7, ACP5, ACP1, ACP2, ACP3; Mus musculus Acp7, Acp5, Acp1, Acp2, Acp3; Saccharomyces cerevisiae S288C PHO3, PHO5, PHO11, PHO12, DIA3, LTP1; Escherichia coli K-12 aphA; Arabidopsis thaliana PAP10, PAP11, PAP12, PAP13, PAP15, PAP17, PAP18, PAP19, PAP20, PAP21, PAP22, PAP23]; 5'-nucleotidase (EC 3.1.3.5) [Homo sapiens NT5C1A, NT5C1B, NT5C3A, NT5C3B, NT5C2, NT5E, ACP3; Mus musculus Nt5c1a, Nt5c1b, Nt5c3a, Nt5c3b, Nt5c2, Nt5e, Acp3; Saccharomyces cerevisiae S288C SMN1; Escherichia coli K-12 nagD, surE, ushA, yjjG, yrfG; Bacillus subtilis subsp. subtilis str. 168 yfkN, suhB, yutF]
   note: natural substrates
   ids: KEGG R00719; MetaCyc RXN0-5073; SABIO-RK 1090; BRENDA BR53049
26. guanosine 2',3'-cyclic phosphate + H2O = guanosine-3'-phosphate
   enzyme: ribonuclease T1 (EC 4.6.1.24); 2',3'-cyclic-nucleotide 2'-phosphodiesterase (EC 3.1.4.16) [Escherichia coli K-12 cpdB; Bacillus subtilis subsp. subtilis str. 168 yfkN, ymdB]; phosphoribosyl 1,2-cyclic phosphate phosphodiesterase (EC 3.1.4.55) [Escherichia coli K-12 phnP]
   note: natural substrates
   ids: KEGG R05135; MetaCyc RXN-14064; SABIO-RK 4755; BRENDA BS12776
27. ATP + reduced thioredoxin = dATP + oxidized thioredoxin + H2O
   enzyme: ribonucleoside-triphosphate reductase (thioredoxin) (EC 1.17.4.2)
   note: natural substrates
   ids: KEGG R02014; MetaCyc RXN-21262; SABIO-RK 2051; BRENDA BS287787
28. GTP + reduced thioredoxin = dGTP + oxidized thioredoxin + H2O
   enzyme: ribonucleoside-triphosphate reductase (thioredoxin) (EC 1.17.4.2)
   note: natural substrates
   ids: KEGG R02020; MetaCyc RXN-21263; SABIO-RK 2052; BRENDA BS287788
29. ADP + reduced thioredoxin = dADP + oxidized thioredoxin + H2O
   enzyme: ribonucleoside-diphosphate reductase (EC 1.17.4.1) [Homo sapiens RRM1, RRM2B, RRM2; Mus musculus Rrm1, Rrm2b, Rrm2; Saccharomyces cerevisiae S288C RNR1, RNR2, RNR3, RNR4; Escherichia coli K-12 nrdA, nrdB, nrdE, nrdF; Arabidopsis thaliana RNR2B, RNR1, RNR2A, TSO2; Bacillus subtilis subsp. subtilis str. 168 nrdEB, nrdE, nrdF, yosP]; ribonucleoside-triphosphate reductase (thioredoxin) (EC 1.17.4.2)
   note: natural substrates, generic
   ids: KEGG R02017; MetaCyc ADPREDUCT-RXN; BRENDA BS287791
30. GDP + reduced thioredoxin = dGDP + oxidized thioredoxin + H2O
   enzyme: ribonucleoside-diphosphate reductase (EC 1.17.4.1) [Homo sapiens RRM1, RRM2B, RRM2; Mus musculus Rrm1, Rrm2b, Rrm2; Saccharomyces cerevisiae S288C RNR1, RNR2, RNR3, RNR4; Escherichia coli K-12 nrdA, nrdB, nrdE, nrdF; Arabidopsis thaliana RNR2B, RNR1, RNR2A, TSO2; Bacillus subtilis subsp. subtilis str. 168 nrdEB, nrdE, nrdF, yosP]; ribonucleoside-triphosphate reductase (thioredoxin) (EC 1.17.4.2)
   note: natural substrates, generic
   ids: KEGG R02019; MetaCyc GDPREDUCT-RXN; BRENDA BS287796
31. adenine + deoxyribose 1-phosphate = deoxyadenosine + phosphate
   enzyme: purine-nucleoside phosphorylase (EC 2.4.2.1) [Homo sapiens LACC1, PNP; Mus musculus Lacc1, Pnp; Saccharomyces cerevisiae S288C PNP1; Escherichia coli K-12 deoD, pgeF, ppnP, xapA; Bacillus subtilis subsp. subtilis str. 168 deoD, pgeF, punA]; S-methyl-5'-thioadenosine phosphorylase (EC 2.4.2.28) [Homo sapiens LACC1, MTAP; Mus musculus Lacc1, Mtap; Saccharomyces cerevisiae S288C MEU1; Escherichia coli K-12 pgeF]
   note: natural substrates
   ids: KEGG R02557; MetaCyc DEOXYADENPHOSPHOR-RXN; SABIO-RK 342; BRENDA BS323171,BS395330
32. 5-amino-4-imidazolecarboxamide + 5-phospho-alpha-D-ribose 1-diphosphate = 5-amino-4-imidazolecarboxamide ribotide + diphosphate
   enzyme: adenine phosphoribosyltransferase (EC 2.4.2.7) [Homo sapiens APRT; Mus musculus Aprt; Saccharomyces cerevisiae S288C APT1, APT2; Escherichia coli K-12 apt; Arabidopsis thaliana APT1, APT2, APT3, APT4, APT5; Bacillus subtilis subsp. subtilis str. 168 apt]
   note: natural substrates
   ids: KEGG R04378; MetaCyc RXN-14270; BRENDA BS355041
33. 3'AMP + H2O = adenosine + phosphate
   enzyme: deoxyribonuclease I (EC 3.1.21.1) [Homo sapiens DNASE1; Mus musculus Dnase1; Escherichia coli K-12 endA]; alkaline phosphatase (EC 3.1.3.1) [Homo sapiens ALPP, ALPI, ALPG, ALPL; Mus musculus Iap, Alpg, Alpl; Saccharomyces cerevisiae S288C PHO8; Escherichia coli K-12 phoA; Bacillus subtilis subsp. subtilis str. 168 phoB, phoA, phoD]; acid phosphatase (EC 3.1.3.2) [Homo sapiens ACP7, ACP5, ACP1, ACP2, ACP3; Mus musculus Acp7, Acp5, Acp1, Acp2, Acp3; Saccharomyces cerevisiae S288C PHO3, PHO5, PHO11, PHO12, DIA3, LTP1; Escherichia coli K-12 aphA; Arabidopsis thaliana PAP10, PAP11, PAP12, PAP13, PAP15, PAP17, PAP18, PAP19, PAP20, PAP21, PAP22, PAP23]; inositol-phosphate phosphatase (EC 3.1.3.25) [Homo sapiens IMPA1, IMPA2; Mus musculus Impa1, Impa2; Saccharomyces cerevisiae S288C INM1, INM2; Escherichia coli K-12 suhB; Arabidopsis thaliana HISN7, IMPL1, VTC4; Bacillus subtilis subsp. subtilis str. 168 suhB]; nucleotidase (EC 3.1.3.31); 5'-nucleotidase (EC 3.1.3.5) [Homo sapiens NT5C1A, NT5C1B, NT5C3A, NT5C3B, NT5C2, NT5E, ACP3; Mus musculus Nt5c1a, Nt5c1b, Nt5c3a, Nt5c3b, Nt5c2, Nt5e, Acp3; Saccharomyces cerevisiae S288C SMN1; Escherichia coli K-12 nagD, surE, ushA, yjjG, yrfG; Bacillus subtilis subsp. subtilis str. 168 yfkN, suhB, yutF]; 3'-nucleotidase (EC 3.1.3.6) [Escherichia coli K-12 cpdB, surE; Bacillus subtilis subsp. subtilis str. 168 yfkN]; Aspergillus nuclease S1 (EC 3.1.30.1) [Arabidopsis thaliana ENDO1, ENDO2, ENDO3, ENDO4, ENDO5]; 2',3'-cyclic-nucleotide 2'-phosphodiesterase (EC 3.1.4.16) [Escherichia coli K-12 cpdB; Bacillus subtilis subsp. subtilis str. 168 yfkN, ymdB]; inorganic diphosphatase (EC 3.6.1.1) [Homo sapiens PPA2, PPA1, LHPP; Mus musculus Ppa2, Ppa1, Lhpp; Saccharomyces cerevisiae S288C PPA2, IPP1; Escherichia coli K-12 ppa; Arabidopsis thaliana PPA1, PPA2, PPA3, PPA4, PPA5, PPA6, PS2, At1g17710, TTM1, TTM2; Bacillus subtilis subsp. subtilis str. 168 ppaC, ppaX]; exopolyphosphatase (EC 3.6.1.11) [Saccharomyces cerevisiae S288C PPN1, PPX1; Escherichia coli K-12 ppx, surE]
   note: natural substrates
   ids: KEGG R01562; MetaCyc RXN-14126; SABIO-RK 305; BRENDA BS364421
34. ADP-ribose + H2O = AMP + alpha-D-ribose 1-phosphate
   enzyme: no enzyme assigned; ADP-sugar diphosphatase (EC 3.6.1.21) [Arabidopsis thaliana NUDT14]; UDP-sugar diphosphatase (EC 3.6.1.45) [Escherichia coli K-12 ushA]; nucleotide diphosphatase (EC 3.6.1.9) [Homo sapiens ASMTL, ENPP1, ENPP3, NUDT15; Mus musculus Enpp1, Enpp3, Nudt15; Saccharomyces cerevisiae S288C NPP1, NPP2, YOR111W; Escherichia coli K-12 yhdE, nudI; Bacillus subtilis subsp. subtilis str. 168 maf]
   note: natural substrates
   ids: KEGG R01885; MetaCyc RXN-10763; BRENDA BS372275
35. adenosine 5'-diphosphate + H2O = AMP + phosphate
   enzyme: inorganic diphosphatase (EC 3.6.1.1) [Homo sapiens PPA2, PPA1, LHPP; Mus musculus Ppa2, Ppa1, Lhpp; Saccharomyces cerevisiae S288C PPA2, IPP1; Escherichia coli K-12 ppa; Arabidopsis thaliana PPA1, PPA2, PPA3, PPA4, PPA5, PPA6, PS2, At1g17710, TTM1, TTM2; Bacillus subtilis subsp. subtilis str. 168 ppaC, ppaX]; exopolyphosphatase (EC 3.6.1.11) [Saccharomyces cerevisiae S288C PPN1, PPX1; Escherichia coli K-12 ppx, surE]; ADP-ribose diphosphatase (EC 3.6.1.13) [Homo sapiens NUDT14, NUDT5, NUDT9; Mus musculus Nudt14, Nudt5, Nudt9; Saccharomyces cerevisiae S288C YSA1; Escherichia coli K-12 nudF; Arabidopsis thaliana At4g24730, NUDT10, NUDT14, NUDT23, NUDT2, NUDT4, NUDT6, NUDT7; Bacillus subtilis subsp. subtilis str. 168 nudF]; nucleoside-triphosphate phosphatase (EC 3.6.1.15) [Homo sapiens SMPDL3A, DDX20, ENTPD4, ENTPD7, NTPCR; Mus musculus Smpdl3a, Ddx20, Entpd4, Entpd7, Ntpcr; Bacillus subtilis subsp. subtilis str. 168 ygaC]; FAD diphosphatase (EC 3.6.1.18) [Homo sapiens FLAD1, NUDT6; Mus musculus Flad1, Nudt6; Saccharomyces cerevisiae S288C FPY1; Arabidopsis thaliana NUDT23]; NAD+ diphosphatase (EC 3.6.1.22) [Homo sapiens FLAD1, NUDT12, NUDT13, NUDT6; Mus musculus Flad1, Nudt12, Nudt13, Nudt6; Saccharomyces cerevisiae S288C NPY1; Escherichia coli K-12 nudC; Arabidopsis thaliana NUDT10, NUDT19, NUDT1, NUDT2, NUDT4, NUDT6, NUDT7]; guanosine-diphosphatase (EC 3.6.1.42) [Homo sapiens ENTPD4; Mus musculus Entpd4; Saccharomyces cerevisiae S288C GDA1]; apyrase (EC 3.6.1.5) [Homo sapiens ENTPD1, ENTPD2, ENTPD3, ENTPD8; Mus musculus Entpd1, Entpd2, Entpd3, Entpd8; Saccharomyces cerevisiae S288C YND1; Arabidopsis thaliana APY1, APY2, APY3, APY4, APY5, APY6, APY7]; Mn2+-dependent ADP-ribose/CDP-alcohol diphosphatase (EC 3.6.1.53) [Homo sapiens ADPRM; Mus musculus Adprm; Arabidopsis thaliana At4g24730]; 2-hydroxy-dATP diphosphatase (EC 3.6.1.56) [Homo sapiens NUDT1; Mus musculus Nudt1; Saccharomyces cerevisiae S288C PCD1]; nucleoside diphosphate phosphatase (EC 3.6.1.6) [Homo sapiens CANT1, ENTPD4, ENTPD5, ENTPD6; Mus musculus Cant1, Entpd4, Entpd5, Entpd6; Bacillus subtilis subsp. subtilis str. 168 ygaC]; 5'-(N7-methylguanosine 5'-triphospho)-[mRNA] hydrolase (EC 3.6.1.62) [Homo sapiens DCP1A, DCP1B, DCP2, NUDT16, NUDT17, NUDT3; Mus musculus Dcp1a, Dcp1b, Dcp2, Nudt16, Nudt17, Nudt3; Saccharomyces cerevisiae S288C DCP2; Arabidopsis thaliana DCP2]; inosine diphosphate phosphatase (EC 3.6.1.64) [Homo sapiens NUDT16; Mus musculus Nudt16]; nucleotide diphosphatase (EC 3.6.1.9) [Homo sapiens ASMTL, ENPP1, ENPP3, NUDT15; Mus musculus Enpp1, Enpp3, Nudt15; Saccharomyces cerevisiae S288C NPP1, NPP2, YOR111W; Escherichia coli K-12 yhdE, nudI; Bacillus subtilis subsp. subtilis str. 168 maf]; glycine-tRNA ligase (EC 6.1.1.14) [Homo sapiens GARS1; Mus musculus Gars1; Saccharomyces cerevisiae S288C GRS2, GRS1; Escherichia coli K-12 glyQ, glyS; Arabidopsis thaliana At1g29870, At1g29880, EDD1; Bacillus subtilis subsp. subtilis str. 168 glyQ, glyS]; ABC-type quaternary amine transporter (EC 7.6.2.9) [Bacillus subtilis subsp. subtilis str. 168 opuAA]; venom exonuclease (EC 3.1.15.1); alkaline phosphatase (EC 3.1.3.1) [Homo sapiens ALPP, ALPI, ALPG, ALPL; Mus musculus Iap, Alpg, Alpl; Saccharomyces cerevisiae S288C PHO8; Escherichia coli K-12 phoA; Bacillus subtilis subsp. subtilis str. 168 phoB, phoA, phoD]; glucose-1-phosphatase (EC 3.1.3.10) [Escherichia coli K-12 agp, yihX]; acid phosphatase (EC 3.1.3.2) [Homo sapiens ACP7, ACP5, ACP1, ACP2, ACP3; Mus musculus Acp7, Acp5, Acp1, Acp2, Acp3; Saccharomyces cerevisiae S288C PHO3, PHO5, PHO11, PHO12, DIA3, LTP1; Escherichia coli K-12 aphA; Arabidopsis thaliana PAP10, PAP11, PAP12, PAP13, PAP15, PAP17, PAP18, PAP19, PAP20, PAP21, PAP22, PAP23]; 4-phytase (EC 3.1.3.26); [pyruvate kinase]-phosphatase (EC 3.1.3.49); 5'-nucleotidase (EC 3.1.3.5) [Homo sapiens NT5C1A, NT5C1B, NT5C3A, NT5C3B, NT5C2, NT5E, ACP3; Mus musculus Nt5c1a, Nt5c1b, Nt5c3a, Nt5c3b, Nt5c2, Nt5e, Acp3; Saccharomyces cerevisiae S288C SMN1; Escherichia coli K-12 nagD, surE, ushA, yjjG, yrfG; Bacillus subtilis subsp. subtilis str. 168 yfkN, suhB, yutF]; 3-phytase (EC 3.1.3.8) [Bacillus subtilis subsp. subtilis str. 168 phy]; phosphodiesterase I (EC 3.1.4.1) [Homo sapiens ENPP1, ENPP3, FAN1; Mus musculus Enpp1, Enpp3, Fan1; Saccharomyces cerevisiae S288C NPP1, NPP2; Arabidopsis thaliana FAN1]; sphingomyelin phosphodiesterase (EC 3.1.4.12) [Homo sapiens SMPD1, ENPP7, SMPD3, SMPD4, SMPD2; Mus musculus Smpd1, Enpp7, Smpd3, Smpd4, Smpd5, Smpd2]; 2',3'-cyclic-nucleotide 2'-phosphodiesterase (EC 3.1.4.16) [Escherichia coli K-12 cpdB; Bacillus subtilis subsp. subtilis str. 168 yfkN, ymdB]; 2',3'-cyclic-nucleotide 3'-phosphodiesterase (EC 3.1.4.37) [Homo sapiens CNP; Mus musculus Cnp; Saccharomyces cerevisiae S288C CPD1; Arabidopsis thaliana At4g18930]; no enzyme assigned
   note: natural substrates
   ids: KEGG R00122; MetaCyc RXN-10862; SABIO-RK 246; BRENDA BS391186
36. 2',3'-cAMP + H2O = 3'-AMP
   enzyme: ADP-ribose diphosphatase (EC 3.6.1.13) [Homo sapiens NUDT14, NUDT5, NUDT9; Mus musculus Nudt14, Nudt5, Nudt9; Saccharomyces cerevisiae S288C YSA1; Escherichia coli K-12 nudF; Arabidopsis thaliana At4g24730, NUDT10, NUDT14, NUDT23, NUDT2, NUDT4, NUDT6, NUDT7; Bacillus subtilis subsp. subtilis str. 168 nudF]; [acyl-carrier-protein] phosphodiesterase (EC 3.1.4.14) [Escherichia coli K-12 acpH]; 2',3'-cyclic-nucleotide 2'-phosphodiesterase (EC 3.1.4.16) [Escherichia coli K-12 cpdB; Bacillus subtilis subsp. subtilis str. 168 yfkN, ymdB]; 3',5'-cyclic-nucleotide phosphodiesterase (EC 3.1.4.17) [Homo sapiens PDE10A, PDE1A, PDE1B, PDE1C, PDE2A, PDE3A, PDE3B, PRUNE1; Mus musculus Pde10a, Pde1a, Pde1b, Pde1c, Pde2a, Pde3a, Pde3b, Prune1; Saccharomyces cerevisiae S288C PDE1]; phosphoribosyl 1,2-cyclic phosphate phosphodiesterase (EC 3.1.4.55) [Escherichia coli K-12 phnP]; 7,8-dihydroneopterin 2',3'-cyclic phosphate phosphodiesterase (EC 3.1.4.56)
   note: natural substrates
   ids: KEGG R03537; MetaCyc RXN-14113; SABIO-RK 3322; BRENDA BS399514
37. adenosine monophosphate + H2O = adenosine + phosphate
   enzyme: exopolyphosphatase (EC 3.6.1.11) [Saccharomyces cerevisiae S288C PPN1, PPX1; Escherichia coli K-12 ppx, surE]; NAD+ diphosphatase (EC 3.6.1.22) [Homo sapiens FLAD1, NUDT12, NUDT13, NUDT6; Mus musculus Flad1, Nudt12, Nudt13, Nudt6; Saccharomyces cerevisiae S288C NPY1; Escherichia coli K-12 nudC; Arabidopsis thaliana NUDT10, NUDT19, NUDT1, NUDT2, NUDT4, NUDT6, NUDT7]; UDP-sugar diphosphatase (EC 3.6.1.45) [Escherichia coli K-12 ushA]; apyrase (EC 3.6.1.5) [Homo sapiens ENTPD1, ENTPD2, ENTPD3, ENTPD8; Mus musculus Entpd1, Entpd2, Entpd3, Entpd8; Saccharomyces cerevisiae S288C YND1; Arabidopsis thaliana APY1, APY2, APY3, APY4, APY5, APY6, APY7]; nucleotide diphosphatase (EC 3.6.1.9) [Homo sapiens ASMTL, ENPP1, ENPP3, NUDT15; Mus musculus Enpp1, Enpp3, Nudt15; Saccharomyces cerevisiae S288C NPP1, NPP2, YOR111W; Escherichia coli K-12 yhdE, nudI; Bacillus subtilis subsp. subtilis str. 168 maf]; chaperonin ATPase (EC 5.6.1.7) [Homo sapiens HSPD1; Mus musculus Hspd1; Escherichia coli K-12 groEL; Bacillus subtilis subsp. subtilis str. 168 groEL]; alkaline phosphatase (EC 3.1.3.1) [Homo sapiens ALPP, ALPI, ALPG, ALPL; Mus musculus Iap, Alpg, Alpl; Saccharomyces cerevisiae S288C PHO8; Escherichia coli K-12 phoA; Bacillus subtilis subsp. subtilis str. 168 phoB, phoA, phoD]; glucose-1-phosphatase (EC 3.1.3.10) [Escherichia coli K-12 agp, yihX]; FMN hydrolase (EC 3.1.3.102) [Arabidopsis thaliana FHY1, FHY]; acid phosphatase (EC 3.1.3.2) [Homo sapiens ACP7, ACP5, ACP1, ACP2, ACP3; Mus musculus Acp7, Acp5, Acp1, Acp2, Acp3; Saccharomyces cerevisiae S288C PHO3, PHO5, PHO11, PHO12, DIA3, LTP1; Escherichia coli K-12 aphA; Arabidopsis thaliana PAP10, PAP11, PAP12, PAP13, PAP15, PAP17, PAP18, PAP19, PAP20, PAP21, PAP22, PAP23]; 4-phytase (EC 3.1.3.26); 5'-nucleotidase (EC 3.1.3.5) [Homo sapiens NT5C1A, NT5C1B, NT5C3A, NT5C3B, NT5C2, NT5E, ACP3; Mus musculus Nt5c1a, Nt5c1b, Nt5c3a, Nt5c3b, Nt5c2, Nt5e, Acp3; Saccharomyces cerevisiae S288C SMN1; Escherichia coli K-12 nagD, surE, ushA, yjjG, yrfG; Bacillus subtilis subsp. subtilis str. 168 yfkN, suhB, yutF]; 3'-nucleotidase (EC 3.1.3.6) [Escherichia coli K-12 cpdB, surE; Bacillus subtilis subsp. subtilis str. 168 yfkN]; 3-phytase (EC 3.1.3.8) [Bacillus subtilis subsp. subtilis str. 168 phy]; 5'-deoxynucleotidase (EC 3.1.3.89) [Homo sapiens NT5C1A, NT5E, HDDC2; Mus musculus Nt5c1a, Nt5e, Hddc2; Saccharomyces cerevisiae S288C YBR242W, YGK1; Escherichia coli K-12 yfbR]
   note: natural substrates
   ids: KEGG R00183; MetaCyc AMP-DEPHOSPHORYLATION-RXN; SABIO-RK 295; BRENDA BS399878
38. guanosine monophosphate + H2O = guanosine + phosphate
   enzyme:  (EC 3.1.3); alkaline phosphatase (EC 3.1.3.1) [Homo sapiens ALPP, ALPI, ALPG, ALPL; Mus musculus Iap, Alpg, Alpl; Saccharomyces cerevisiae S288C PHO8; Escherichia coli K-12 phoA; Bacillus subtilis subsp. subtilis str. 168 phoB, phoA, phoD]; acid phosphatase (EC 3.1.3.2) [Homo sapiens ACP7, ACP5, ACP1, ACP2, ACP3; Mus musculus Acp7, Acp5, Acp1, Acp2, Acp3; Saccharomyces cerevisiae S288C PHO3, PHO5, PHO11, PHO12, DIA3, LTP1; Escherichia coli K-12 aphA; Arabidopsis thaliana PAP10, PAP11, PAP12, PAP13, PAP15, PAP17, PAP18, PAP19, PAP20, PAP21, PAP22, PAP23]; inositol-phosphate phosphatase (EC 3.1.3.25) [Homo sapiens IMPA1, IMPA2; Mus musculus Impa1, Impa2; Saccharomyces cerevisiae S288C INM1, INM2; Escherichia coli K-12 suhB; Arabidopsis thaliana HISN7, IMPL1, VTC4; Bacillus subtilis subsp. subtilis str. 168 suhB]; 5'-nucleotidase (EC 3.1.3.5) [Homo sapiens NT5C1A, NT5C1B, NT5C3A, NT5C3B, NT5C2, NT5E, ACP3; Mus musculus Nt5c1a, Nt5c1b, Nt5c3a, Nt5c3b, Nt5c2, Nt5e, Acp3; Saccharomyces cerevisiae S288C SMN1; Escherichia coli K-12 nagD, surE, ushA, yjjG, yrfG; Bacillus subtilis subsp. subtilis str. 168 yfkN, suhB, yutF]; 3'-nucleotidase (EC 3.1.3.6) [Escherichia coli K-12 cpdB, surE; Bacillus subtilis subsp. subtilis str. 168 yfkN]; 5'-deoxynucleotidase (EC 3.1.3.89) [Homo sapiens NT5C1A, NT5E, HDDC2; Mus musculus Nt5c1a, Nt5e, Hddc2; Saccharomyces cerevisiae S288C YBR242W, YGK1; Escherichia coli K-12 yfbR]; exopolyphosphatase (EC 3.6.1.11) [Saccharomyces cerevisiae S288C PPN1, PPX1; Escherichia coli K-12 ppx, surE]
   note: natural substrates
   ids: KEGG R01227; MetaCyc RXN-7609; SABIO-RK 186; BRENDA BS401104